Polycyclic aromatic hydrocarbon degradation (pathway)

ModelSEED model template for mycobacteria. Each reaction is followed by the functional roles that bring it into a model.

NADH + O2 + 2 H+ + SALC => H2O + NAD + CO2 + Catechol (rxn00589; conditional)
  requires: Salicylate hydroxylase (EC 1.14.13.1)
H2O + Dihydrocoumarin <=> H+ + Melilotate (rxn02621; conditional)
NADH + O2 + H+ + Terephthalate <=> NAD + Terephthalate-1,2-cis-dihydrodiol (rxn03490; conditional)
H+ + 4-Hydroxyphthalate <=> CO2 + 3-Hydroxybenzoate (rxn03676; conditional)
2 CO2 + 2 Indanone <=> O2 + 2 H+ + 2 2-Formyl-1-indanone (rxn03829; gapfilling)
O2 + Fluorene <=> 3,4-Dihydroxyfluorene (rxn03830; gapfilling)
O2 + 3,4-Dihydroxyfluorene <=> H+ + 2-Hydroxy-4-(1-oxo-1,3-dihydro-2H-inden-2-ylidene)-but-2-enoic acid (rxn03710; gapfilling)
O2 + Fluorene <=> 1,2-Dihydroxyfluorene (rxn03831; gapfilling)
O2 + 1,2-Dihydroxyfluorene <=> H+ + 2-Hydroxy-4-(2-oxo-1,3-dihydro-2H-inden-1-ylidene)but-2-enoic acid (rxn03712; gapfilling)
H2O + 2-Hydroxy-4-(2-oxo-1,3-dihydro-2H-inden-1-ylidene)but-2-enoic acid <=> Pyruvate + H+ + 1-Formyl-2-indanone (rxn03833; gapfilling)
H2O + 2-Hydroxy-4-(1-oxo-1,3-dihydro-2H-inden-2-ylidene)-but-2-enoic acid <=> Pyruvate + H+ + 2-Formyl-1-indanone (rxn03827; gapfilling)
3,4-Dihydroxy-3,4-dihydro-9-fluorenone <=> H2O + 4-Hydroxy-9-fluorenone (rxn03832; gapfilling)
2-Hydroxy-2H-benzo[h]chromene-2-carboxylate <=> cis-4-(1'-Hydroxynaphth-2'-yl)-2-oxobut-3-enoate (rxn03914; conditional)
H2O + cis-4-(1'-Hydroxynaphth-2'-yl)-2-oxobut-3-enoate <=> Pyruvate + 1-Hydroxy-2-naphthaldehyde (rxn03920; conditional)
H2O + NAD + 1-Hydroxy-2-naphthaldehyde <=> NADH + 2 H+ + 1-Hydroxy-2-naphthoate (rxn03921; conditional)
NADH + O2 + 2 H+ + 1-Hydroxy-2-naphthoate => H2O + NAD + CO2 + 1,2-Naphthalenediol (rxn03906; conditional)
  requires: Salicylate hydroxylase (EC 1.14.13.1)
NADH + O2 + H+ + Phenanthrene <=> H2O + NAD + Phenanthrene-9,10-oxide (rxn03925; conditional)
H2O + Phenanthrene-9,10-oxide <=> trans-9(S),10(S)-Dihydrodiolphenanthrene (rxn03929; conditional)
trans-9(S),10(S)-Dihydrodiolphenanthrene <=> H2O + 9-Phenanthrol (rxn07522; gapfilling)
NADH + O2 + H+ + Phenanthrene <=> H2O + NAD + Phenanthrene-1,2-oxide (rxn03926; conditional)
Phenanthrene-1,2-oxide <=> 1-Phenanthrol (rxn03928; gapfilling)
NADH + O2 + H+ + Phenanthrene <=> H2O + NAD + 1-Phenanthrol (rxn03927; conditional)
NADH + O2 + H+ + Phenanthrene <=> NAD + (+)-cis-3,4-Dihydrophenanthrene-3,4-diol (rxn06984; gapfilling)
NAD + (+)-cis-3,4-Dihydrophenanthrene-3,4-diol <=> NADH + H+ + Phenanthrene-3,4-diol (rxn02899; conditional)
O2 + Phenanthrene-3,4-diol <=> H+ + 2-Hydroxy-2H-benzo[h]chromene-2-carboxylate (rxn03922; gapfilling)
O2 + 3-Hydroxy-2-naphthoate <=> H+ + 3-[6-(Carboxymethylene)cyclohexa-2,4-dien-1-ylidene]-2-oxopropanate (rxn07505; gapfilling)
NAD + 1,2-Dihydrophthalic acid <=> NADH + H+ + Phthalate (rxn07517; conditional)
NADH + O2 + H+ + Phthalate <=> NAD + Phthalate-4,5-cis-dihydrodiol (rxn02593; conditional)
NAD + Phthalate-4,5-cis-dihydrodiol <=> NADH + H+ + 4,5-Dihydroxyphthalate (rxn03587; conditional)
NADH + O2 + H+ + Anthracene <=> NAD + cis-1,2-Anthracenediol (rxn07518; conditional)
NAD + cis-1,2-Anthracenediol <=> NADH + H+ + 1,2-Anthracenediol (rxn07519; conditional)
O2 + 1,2-Anthracenediol <=> H+ + 4-(3-Hydroxy-2-naphthyl)-2-oxobut-3-enoic acid (rxn07515; gapfilling)
O2 + 2,3-Dihydroxy-2'-carboxybiphenyl <=> H+ + 2-Hydroxy-6-oxo-6-(2-carboxyphenyl)-hexa-2,4-dienoate (rxn07608; gapfilling)
H2O + 2-Hydroxy-6-oxo-6-(2-carboxyphenyl)-hexa-2,4-dienoate <=> H+ + Oxopent-4-enoate + Phthalate (rxn07609; conditional)
NADH + O2 + H+ + Phthalate => NAD + Phthalate 3,4-cis-dihydrodiol (rxn16089; gapfilling)
NAD + Phthalate 3,4-cis-dihydrodiol => NADH + H+ + 3,4-Dihydroxyphthalate (rxn16090; gapfilling)
NADH + O2 + H+ + Fluorene <=> H2O + NAD + 9-Fluorenol (rxn11654; conditional)
NAD + 9-Fluorenol <=> NADH + H+ + 9-Fluorenone (rxn03651; conditional)
  requires: fluoren-9-ol dehydrogenase (EC 1.1.1.256)
NADP + 9-Fluorenol <=> NADPH + H+ + 9-Fluorenone (rxn03652; conditional)
  requires: fluoren-9-ol dehydrogenase (EC 1.1.1.256)
NADH + O2 + H+ + Fluorene <=> NAD + (+)-(1R,2S)-cis-3,4-Dihydroxy-3,4-dihyd (rxn11655; conditional)
NADH + O2 + H+ + Benzpyrene => NAD + Benzo[a]pyrene-cis-9,10-dihydrodiol (rxn16021; gapfilling)
NAD + Benzo[a]pyrene-cis-9,10-dihydrodiol => NADH + H+ + 9,10-Dihydroxybenzo[a]pyrene (rxn16045; gapfilling)
O2 + 9,10-Dihydroxybenzo[a]pyrene => H+ + cis-4-(8-Hydroxypyren-7-yl)-2-oxobut-3-enoate (rxn16046; gapfilling)
cis-4-(8-Hydroxypyren-7-yl)-2-oxobut-3-enoate => Formate + 10-Oxabenzo[def]chrysen-9-one (rxn16047; gapfilling)
NADH + O2 + H+ + Benzpyrene => NAD + Benzo[a]pyrene-cis-7,8-dihydrodiol (rxn16022; gapfilling)
O2 + Benzo[a]pyrene-cis-7,8-dihydrodiol => 3 H+ + cis-4-(7-Hydroxtpyren-8-yl)-2-oxobut-3-enoate (rxn16044; gapfilling)
cis-4-(7-Hydroxtpyren-8-yl)-2-oxobut-3-enoate <=> 7,8-Dihydropyrene-8-carboxylate (rxn16064; gapfilling)
O2 + 2 H+ + Pyrene => cis-4,5-Dihydroxy-4,5-dihydropyrene (rxn16023; gapfilling)
NAD + cis-4,5-Dihydroxy-4,5-dihydropyrene <=> NADH + H+ + 4,5-Dihydroxypyrene (rxn16024; gapfilling)
O2 + 4,5-Dihydroxypyrene <=> 2 H+ + Phenanthrene-4,5-dicarboxylate (rxn16025; gapfilling)
H+ + Phenanthrene-4,5-dicarboxylate => CO2 + Phenanthrene-4-carboxylate (rxn16026; gapfilling)
NADH + O2 + H+ + Phenanthrene-4-carboxylate => NAD + cis-3,4-Phenanthrenedihydrodiol-4-carboxylate (rxn16027; gapfilling)
cis-3,4-Phenanthrenedihydrodiol-4-carboxylate => CO2 + H+ + Phenanthrene-3,4-diol (rxn16028; gapfilling)
O2 + 2 H+ + Pyrene => H2O + Pyrene-4,5-oxide (rxn16029; gapfilling)
H2O + Pyrene-4,5-oxide <=> trans-4,5-Dihydroxy-4,5-dihydropyrene (rxn16030; gapfilling)
O2 + 2 H+ + Pyrene <=> H2O + Pyrene-1,2-oxide (rxn16031; gapfilling)
Pyrene-1,2-oxide <=> 1-Hydroxypyrene (rxn16032; gapfilling)
O2 + 2 H+ + 1-Hydroxypyrene <=> H2O + 1-Hydroxypyrene-6,7-oxide (rxn16033; gapfilling)
1-Hydroxypyrene-6,7-oxide <=> 1,6-Dihydroxypyrene (rxn16034; gapfilling)
2 H+ + Pyrene-1,6-dione => 1,6-Dihydroxypyrene (rxn16035; gapfilling)
2 H+ + Pyrene-1,8-dione => 1,8-Dihydroxypyrene (rxn16038; gapfilling)
NADH + O2 + H+ + Benzpyrene => NAD + Benzo[a]pyrene-cis-4,5-dihydrodiol (rxn16066; gapfilling)
Benzo[a]pyrene-cis-4,5-dihydrodiol => 2 H+ + 4,5-Dihydroxybenzo[a]pyrene (rxn16067; gapfilling)
O2 + 4,5-Dihydroxybenzo[a]pyrene <=> 2 H+ + 4,5-Chrysenedicarboxylate (rxn16068; gapfilling)
H+ + 4,5-Chrysenedicarboxylate => CO2 + 4-Chrysenecarboxylate (rxn16069; gapfilling)
NADH + O2 + H+ + Benzpyrene <=> NAD + Benzo[a]pyrene-cis-11,12-dihydrodiol (rxn16071; gapfilling)
Benzo[a]pyrene-cis-11,12-dihydrodiol <=> 2 H+ + 11,12-Dihydroxybenzo[a]pyrene (rxn16078; gapfilling)
O2 + Benzpyrene <=> Benzo[a]pyrene-11,12-epoxide (rxn16072; gapfilling)
H2O + Benzo[a]pyrene-11,12-epoxide <=> Benzo[a]pyrene-trans-11,12-dihydrodiol (rxn16073; gapfilling)
Benzo[a]pyrene-trans-11,12-dihydrodiol <=> 2 H+ + 11,12-Dihydroxybenzo[a]pyrene (rxn16074; gapfilling)
H2O + NAD + o-Formylbenzoic acid <=> NADH + 2 H+ + Phthalate (rxn03915; conditional)
O2 + 1-Hydroxy-2-naphthoate <=> H+ + cis-2'-Carboxybenzalpyruvate (rxn07472; conditional)
  requires: 1-hydroxy-2-naphthoate 1,2-dioxygenase (EC 1.13.11.38)
H2O + cis-2'-Carboxybenzalpyruvate <=> Pyruvate + o-Formylbenzoic acid (rxn07527; conditional)
O2 + 1,2-Anthracenediol <=> 2 H+ + 3-(2-Carboxyvinyl)naphthalene-2-carboxylic acid (rxn07516; gapfilling)
Phenanthrene-9,10-oxide <=> 9-Phenanthrol (rxn07521; gapfilling)
O2 + 2 H+ + 1-Hydroxypyrene <=> H2O + 1-Hydroxypyrene-7,8-oxide (rxn16036; gapfilling)
1-Hydroxypyrene-7,8-oxide <=> 1,8-Dihydroxypyrene (rxn16037; gapfilling)
S-Adenosyl-L-methionine + 1-Hydroxypyrene <=> S-Adenosyl-homocysteine + H+ + 1-Methoxypyrene (rxn16039; gapfilling)
O2 + 2 H+ + 1-Methoxypyrene <=> H2O + 1-Methoxypyrene-6,7-oxide (rxn16040; gapfilling)
1-Methoxypyrene-6,7-oxide <=> 1-Hydroxy-6-methoxypyrene (rxn16041; gapfilling)
CH3-R + 1-Hydroxy-6-methoxypyrene <=> R + 1,6-Dimethoxypyrene (rxn16042; gapfilling)
1-Hydroxypyrene => 1-Pyrenylsulfate (rxn16043; gapfilling)
cis-4-(8-Hydroxypyren-7-yl)-2-oxobut-3-enoate <=> 7,8-Dihydropyrene-7-carboxylate (rxn16065; gapfilling)
H+ + 4,5-Chrysenedicarboxylate => CO2 + 5-Chrysenecarboxylate (rxn16070; gapfilling)
Pyrene-4,5-dione <=> Phenanthrene-4,5-dicarboxylate (rxn16080; gapfilling)
NADH + H+ + Pyrene-4,5-dione <=> NAD + 4,5-Dihydroxypyrene (rxn16081; gapfilling)
4,5-Dihydroxypyrene => 2 H+ + Pyrene-4,5-dione (rxn16101; gapfilling)